Regulator: ESF1 (ESF1 nucleolar pre-rRNA processing protein)
Species: Homo sapiens
Database: CollecTRI2
Regulator class: candidate transcription cofactor
Content: signed links from curated resources and from text mining of abstracts (ExTRI2); counts in brackets are statements of an increase or a decrease

Activated targets (1):
- BCKDHA (branched chain keto acid dehydrogenase E1 subunit alpha): ExTRI2; PMID 1837279

Targets with no sign in the literature, given a positive sign by the database's default rules (1):
- ABT1 (activator of basal transcription 1): ExTRI2; PMID 15660422
